Organism: Escherichia coli O1:K1 / APEC

Sub-pathway: N-acetyl-alpha-D-glucosamine 1-phosphate from alpha-D-glucosamine 6-phosphate (route II)
Step 2 of 2: Bifunctional protein GlmU, gene glmU (Ecok1_37080), UniProt A1AHR2, EC 2.7.7.23, 2.3.1.157
  alpha-D-glucosamine 1-phosphate + acetyl-CoA = N-acetyl-alpha-D-glucosamine 1-phosphate + CoA + H(+) [RHEA:13725]
  N-acetyl-alpha-D-glucosamine 1-phosphate + UTP + H(+) = UDP-N-acetyl-alpha-D-glucosamine + diphosphate [RHEA:13509]
  Cofactors: Mg(2+)
  Location: Cytoplasm
  Function: Catalyzes the last two sequential reactions in the de novo biosynthetic pathway for UDP-N-acetylglucosamine (UDP-GlcNAc). The C-terminal domain catalyzes the transfer of acetyl group from acetyl coenzyme A to glucosamine-1-phosphate (GlcN-1-P) to produce N-acetylglucosamine-1-phosphate (GlcNAc-1-P), which is converted into UDP-GlcNAc by the transfer of uridine 5-monophosphate (from uridine 5-triphosphate), a reaction catalyzed by the N-terminal domain.
  Evidence for the pathway: by sequence model

Sub-pathway: UDP-N-acetyl-alpha-D-glucosamine from N-acetyl-alpha-D-glucosamine 1-phosphate
Step 1 of 1: Bifunctional protein GlmU, gene glmU (Ecok1_37080), UniProt A1AHR2, EC 2.7.7.23, 2.3.1.157
  alpha-D-glucosamine 1-phosphate + acetyl-CoA = N-acetyl-alpha-D-glucosamine 1-phosphate + CoA + H(+) [RHEA:13725]
  N-acetyl-alpha-D-glucosamine 1-phosphate + UTP + H(+) = UDP-N-acetyl-alpha-D-glucosamine + diphosphate [RHEA:13509]
  Cofactors: Mg(2+)
  Location: Cytoplasm
  Evidence for the pathway: by sequence model

Pathway: UDP-N-acetyl-alpha-D-glucosamine biosynthesis (nucleotide-sugar biosynthesis) in Escherichia coli O1:K1 / APEC.
